trichostatin A (part 18 of 20)
Homo sapiens, Comparative Toxicogenomics Database, MeSH C012589

- [NOG protein co-treated with trichostatin A co-treated with dorsomorphin co-treated with 4-(5-benzo(1,3)dioxol-5-yl-4-pyridin-2-yl-1H-imidazol-2-yl)benzamide] results in increased expression of SCGB3A2 mRNA (PMID 27188386)
- [NOG protein co-treated with trichostatin A co-treated with dorsomorphin co-treated with 4-(5-benzo(1,3)dioxol-5-yl-4-pyridin-2-yl-1H-imidazol-2-yl)benzamide] results in increased expression of SCML1 mRNA (PMID 27188386)
- [NOG protein co-treated with trichostatin A co-treated with dorsomorphin co-treated with 4-(5-benzo(1,3)dioxol-5-yl-4-pyridin-2-yl-1H-imidazol-2-yl)benzamide] results in increased expression of SCN1A mRNA (PMID 27188386)
- [NOG protein co-treated with trichostatin A co-treated with dorsomorphin co-treated with 4-(5-benzo(1,3)dioxol-5-yl-4-pyridin-2-yl-1H-imidazol-2-yl)benzamide] results in increased expression of SCN4B mRNA (PMID 27188386)
- [NOG protein co-treated with trichostatin A co-treated with dorsomorphin co-treated with 4-(5-benzo(1,3)dioxol-5-yl-4-pyridin-2-yl-1H-imidazol-2-yl)benzamide] results in increased expression of SCNN1A mRNA (PMID 27188386)
- [NOG protein co-treated with trichostatin A co-treated with dorsomorphin co-treated with 4-(5-benzo(1,3)dioxol-5-yl-4-pyridin-2-yl-1H-imidazol-2-yl)benzamide] results in increased expression of SCRG1 mRNA (PMID 27188386)
- [NOG protein co-treated with trichostatin A co-treated with dorsomorphin co-treated with 4-(5-benzo(1,3)dioxol-5-yl-4-pyridin-2-yl-1H-imidazol-2-yl)benzamide] results in increased expression of SDC4 mRNA (PMID 27188386)
- [NOG protein co-treated with trichostatin A co-treated with dorsomorphin co-treated with 4-(5-benzo(1,3)dioxol-5-yl-4-pyridin-2-yl-1H-imidazol-2-yl)benzamide] results in increased expression of SEC24D mRNA (PMID 27188386)
- [NOG protein co-treated with trichostatin A co-treated with dorsomorphin co-treated with 4-(5-benzo(1,3)dioxol-5-yl-4-pyridin-2-yl-1H-imidazol-2-yl)benzamide] results in increased expression of SELENOP mRNA (PMID 27188386)
- [NOG protein co-treated with trichostatin A co-treated with dorsomorphin co-treated with 4-(5-benzo(1,3)dioxol-5-yl-4-pyridin-2-yl-1H-imidazol-2-yl)benzamide] results in increased expression of SEMA3C mRNA (PMID 27188386)
- [NOG protein co-treated with trichostatin A co-treated with dorsomorphin co-treated with 4-(5-benzo(1,3)dioxol-5-yl-4-pyridin-2-yl-1H-imidazol-2-yl)benzamide] results in increased expression of SEMA3E mRNA (PMID 27188386)
- [NOG protein co-treated with trichostatin A co-treated with dorsomorphin co-treated with 4-(5-benzo(1,3)dioxol-5-yl-4-pyridin-2-yl-1H-imidazol-2-yl)benzamide] results in increased expression of SEPTIN6 mRNA (PMID 27188386)
- [NOG protein co-treated with trichostatin A co-treated with dorsomorphin co-treated with 4-(5-benzo(1,3)dioxol-5-yl-4-pyridin-2-yl-1H-imidazol-2-yl)benzamide] results in increased expression of SERPINB9 mRNA (PMID 27188386)
- [NOG protein co-treated with trichostatin A co-treated with dorsomorphin co-treated with 4-(5-benzo(1,3)dioxol-5-yl-4-pyridin-2-yl-1H-imidazol-2-yl)benzamide] results in increased expression of SETD5 mRNA (PMID 27188386)
- [NOG protein co-treated with trichostatin A co-treated with dorsomorphin co-treated with 4-(5-benzo(1,3)dioxol-5-yl-4-pyridin-2-yl-1H-imidazol-2-yl)benzamide] results in increased expression of SETD7 mRNA (PMID 27188386)
- [NOG protein co-treated with trichostatin A co-treated with dorsomorphin co-treated with 4-(5-benzo(1,3)dioxol-5-yl-4-pyridin-2-yl-1H-imidazol-2-yl)benzamide] results in increased expression of SEZ6 mRNA (PMID 27188386)
- [NOG protein co-treated with trichostatin A co-treated with dorsomorphin co-treated with 4-(5-benzo(1,3)dioxol-5-yl-4-pyridin-2-yl-1H-imidazol-2-yl)benzamide] results in increased expression of SFMBT2 mRNA (PMID 27188386)
- [NOG protein co-treated with trichostatin A co-treated with dorsomorphin co-treated with 4-(5-benzo(1,3)dioxol-5-yl-4-pyridin-2-yl-1H-imidazol-2-yl)benzamide] results in increased expression of SFN mRNA (PMID 27188386)
- [NOG protein co-treated with trichostatin A co-treated with dorsomorphin co-treated with 4-(5-benzo(1,3)dioxol-5-yl-4-pyridin-2-yl-1H-imidazol-2-yl)benzamide] results in increased expression of SGK1 mRNA (PMID 27188386)
- [NOG protein co-treated with trichostatin A co-treated with dorsomorphin co-treated with 4-(5-benzo(1,3)dioxol-5-yl-4-pyridin-2-yl-1H-imidazol-2-yl)benzamide] results in increased expression of SGK3 mRNA (PMID 27188386)
- [NOG protein co-treated with trichostatin A co-treated with dorsomorphin co-treated with 4-(5-benzo(1,3)dioxol-5-yl-4-pyridin-2-yl-1H-imidazol-2-yl)benzamide] results in increased expression of SGMS2 mRNA (PMID 27188386)
- [NOG protein co-treated with trichostatin A co-treated with dorsomorphin co-treated with 4-(5-benzo(1,3)dioxol-5-yl-4-pyridin-2-yl-1H-imidazol-2-yl)benzamide] results in increased expression of SGPP1 mRNA (PMID 27188386)
- [NOG protein co-treated with trichostatin A co-treated with dorsomorphin co-treated with 4-(5-benzo(1,3)dioxol-5-yl-4-pyridin-2-yl-1H-imidazol-2-yl)benzamide] results in increased expression of SH3KBP1 mRNA (PMID 27188386)
- [NOG protein co-treated with trichostatin A co-treated with dorsomorphin co-treated with 4-(5-benzo(1,3)dioxol-5-yl-4-pyridin-2-yl-1H-imidazol-2-yl)benzamide] results in increased expression of SH3PXD2A mRNA (PMID 27188386)
- [NOG protein co-treated with trichostatin A co-treated with dorsomorphin co-treated with 4-(5-benzo(1,3)dioxol-5-yl-4-pyridin-2-yl-1H-imidazol-2-yl)benzamide] results in increased expression of SH3YL1 mRNA (PMID 27188386)
- [NOG protein co-treated with trichostatin A co-treated with dorsomorphin co-treated with 4-(5-benzo(1,3)dioxol-5-yl-4-pyridin-2-yl-1H-imidazol-2-yl)benzamide] results in increased expression of SHANK2 mRNA (PMID 27188386)
- [NOG protein co-treated with trichostatin A co-treated with dorsomorphin co-treated with 4-(5-benzo(1,3)dioxol-5-yl-4-pyridin-2-yl-1H-imidazol-2-yl)benzamide] results in increased expression of SHC1 mRNA (PMID 27188386)
- [NOG protein co-treated with trichostatin A co-treated with dorsomorphin co-treated with 4-(5-benzo(1,3)dioxol-5-yl-4-pyridin-2-yl-1H-imidazol-2-yl)benzamide] results in increased expression of SIX1 mRNA (PMID 27188386)
- [NOG protein co-treated with trichostatin A co-treated with dorsomorphin co-treated with 4-(5-benzo(1,3)dioxol-5-yl-4-pyridin-2-yl-1H-imidazol-2-yl)benzamide] results in increased expression of SKAP2 mRNA (PMID 27188386)
- [NOG protein co-treated with trichostatin A co-treated with dorsomorphin co-treated with 4-(5-benzo(1,3)dioxol-5-yl-4-pyridin-2-yl-1H-imidazol-2-yl)benzamide] results in increased expression of SLC16A1 mRNA (PMID 27188386)
- [NOG protein co-treated with trichostatin A co-treated with dorsomorphin co-treated with 4-(5-benzo(1,3)dioxol-5-yl-4-pyridin-2-yl-1H-imidazol-2-yl)benzamide] results in increased expression of SLC16A3 mRNA (PMID 27188386)
- [NOG protein co-treated with trichostatin A co-treated with dorsomorphin co-treated with 4-(5-benzo(1,3)dioxol-5-yl-4-pyridin-2-yl-1H-imidazol-2-yl)benzamide] results in increased expression of SLC16A4 mRNA (PMID 27188386)
- [NOG protein co-treated with trichostatin A co-treated with dorsomorphin co-treated with 4-(5-benzo(1,3)dioxol-5-yl-4-pyridin-2-yl-1H-imidazol-2-yl)benzamide] results in increased expression of SLC16A7 mRNA (PMID 27188386)
- [NOG protein co-treated with trichostatin A co-treated with dorsomorphin co-treated with 4-(5-benzo(1,3)dioxol-5-yl-4-pyridin-2-yl-1H-imidazol-2-yl)benzamide] results in increased expression of SLC18B1 mRNA (PMID 27188386)
- [NOG protein co-treated with trichostatin A co-treated with dorsomorphin co-treated with 4-(5-benzo(1,3)dioxol-5-yl-4-pyridin-2-yl-1H-imidazol-2-yl)benzamide] results in increased expression of SLC1A3 mRNA (PMID 27188386)
- [NOG protein co-treated with trichostatin A co-treated with dorsomorphin co-treated with 4-(5-benzo(1,3)dioxol-5-yl-4-pyridin-2-yl-1H-imidazol-2-yl)benzamide] results in increased expression of SLC22A15 mRNA (PMID 27188386)
- [NOG protein co-treated with trichostatin A co-treated with dorsomorphin co-treated with 4-(5-benzo(1,3)dioxol-5-yl-4-pyridin-2-yl-1H-imidazol-2-yl)benzamide] results in increased expression of SLC23A2 mRNA (PMID 27188386)
- [NOG protein co-treated with trichostatin A co-treated with dorsomorphin co-treated with 4-(5-benzo(1,3)dioxol-5-yl-4-pyridin-2-yl-1H-imidazol-2-yl)benzamide] results in increased expression of SLC27A6 mRNA (PMID 27188386)
- [NOG protein co-treated with trichostatin A co-treated with dorsomorphin co-treated with 4-(5-benzo(1,3)dioxol-5-yl-4-pyridin-2-yl-1H-imidazol-2-yl)benzamide] results in increased expression of SLC2A13 mRNA (PMID 27188386)
- [NOG protein co-treated with trichostatin A co-treated with dorsomorphin co-treated with 4-(5-benzo(1,3)dioxol-5-yl-4-pyridin-2-yl-1H-imidazol-2-yl)benzamide] results in increased expression of SLC2A3 mRNA (PMID 27188386)
- [NOG protein co-treated with trichostatin A co-treated with dorsomorphin co-treated with 4-(5-benzo(1,3)dioxol-5-yl-4-pyridin-2-yl-1H-imidazol-2-yl)benzamide] results in increased expression of SLC30A10 mRNA (PMID 27188386)
- [NOG protein co-treated with trichostatin A co-treated with dorsomorphin co-treated with 4-(5-benzo(1,3)dioxol-5-yl-4-pyridin-2-yl-1H-imidazol-2-yl)benzamide] results in increased expression of SLC35F2 mRNA (PMID 27188386)
- [NOG protein co-treated with trichostatin A co-treated with dorsomorphin co-treated with 4-(5-benzo(1,3)dioxol-5-yl-4-pyridin-2-yl-1H-imidazol-2-yl)benzamide] results in increased expression of SLC39A8 mRNA (PMID 27188386)
- [NOG protein co-treated with trichostatin A co-treated with dorsomorphin co-treated with 4-(5-benzo(1,3)dioxol-5-yl-4-pyridin-2-yl-1H-imidazol-2-yl)benzamide] results in increased expression of SLC40A1 mRNA (PMID 27188386)
- [NOG protein co-treated with trichostatin A co-treated with dorsomorphin co-treated with 4-(5-benzo(1,3)dioxol-5-yl-4-pyridin-2-yl-1H-imidazol-2-yl)benzamide] results in increased expression of SLC44A5 mRNA (PMID 27188386)
- [NOG protein co-treated with trichostatin A co-treated with dorsomorphin co-treated with 4-(5-benzo(1,3)dioxol-5-yl-4-pyridin-2-yl-1H-imidazol-2-yl)benzamide] results in increased expression of SLC5A3 mRNA (PMID 27188386)
- [NOG protein co-treated with trichostatin A co-treated with dorsomorphin co-treated with 4-(5-benzo(1,3)dioxol-5-yl-4-pyridin-2-yl-1H-imidazol-2-yl)benzamide] results in increased expression of SLC6A6 mRNA (PMID 27188386)
- [NOG protein co-treated with trichostatin A co-treated with dorsomorphin co-treated with 4-(5-benzo(1,3)dioxol-5-yl-4-pyridin-2-yl-1H-imidazol-2-yl)benzamide] results in increased expression of SLC7A11 mRNA (PMID 27188386)
- [NOG protein co-treated with trichostatin A co-treated with dorsomorphin co-treated with 4-(5-benzo(1,3)dioxol-5-yl-4-pyridin-2-yl-1H-imidazol-2-yl)benzamide] results in increased expression of SLC7A2 mRNA (PMID 27188386)
- [NOG protein co-treated with trichostatin A co-treated with dorsomorphin co-treated with 4-(5-benzo(1,3)dioxol-5-yl-4-pyridin-2-yl-1H-imidazol-2-yl)benzamide] results in increased expression of SLC7A5 mRNA (PMID 27188386)
- [NOG protein co-treated with trichostatin A co-treated with dorsomorphin co-treated with 4-(5-benzo(1,3)dioxol-5-yl-4-pyridin-2-yl-1H-imidazol-2-yl)benzamide] results in increased expression of SLCO4C1 mRNA (PMID 27188386)
- [NOG protein co-treated with trichostatin A co-treated with dorsomorphin co-treated with 4-(5-benzo(1,3)dioxol-5-yl-4-pyridin-2-yl-1H-imidazol-2-yl)benzamide] results in increased expression of SLCO6A1 mRNA (PMID 27188386)
- [NOG protein co-treated with trichostatin A co-treated with dorsomorphin co-treated with 4-(5-benzo(1,3)dioxol-5-yl-4-pyridin-2-yl-1H-imidazol-2-yl)benzamide] results in increased expression of SLF2 mRNA (PMID 27188386)
- [NOG protein co-treated with trichostatin A co-treated with dorsomorphin co-treated with 4-(5-benzo(1,3)dioxol-5-yl-4-pyridin-2-yl-1H-imidazol-2-yl)benzamide] results in increased expression of SLFN12 mRNA (PMID 27188386)
- [NOG protein co-treated with trichostatin A co-treated with dorsomorphin co-treated with 4-(5-benzo(1,3)dioxol-5-yl-4-pyridin-2-yl-1H-imidazol-2-yl)benzamide] results in increased expression of SLFN5 mRNA (PMID 27188386)
- [NOG protein co-treated with trichostatin A co-treated with dorsomorphin co-treated with 4-(5-benzo(1,3)dioxol-5-yl-4-pyridin-2-yl-1H-imidazol-2-yl)benzamide] results in increased expression of SLIT1 mRNA (PMID 27188386)
- [NOG protein co-treated with trichostatin A co-treated with dorsomorphin co-treated with 4-(5-benzo(1,3)dioxol-5-yl-4-pyridin-2-yl-1H-imidazol-2-yl)benzamide] results in increased expression of SLIT2 mRNA (PMID 27188386)
- [NOG protein co-treated with trichostatin A co-treated with dorsomorphin co-treated with 4-(5-benzo(1,3)dioxol-5-yl-4-pyridin-2-yl-1H-imidazol-2-yl)benzamide] results in increased expression of SLITRK6 mRNA (PMID 27188386)
- [NOG protein co-treated with trichostatin A co-treated with dorsomorphin co-treated with 4-(5-benzo(1,3)dioxol-5-yl-4-pyridin-2-yl-1H-imidazol-2-yl)benzamide] results in increased expression of SMAD4 mRNA (PMID 27188386)
- [NOG protein co-treated with trichostatin A co-treated with dorsomorphin co-treated with 4-(5-benzo(1,3)dioxol-5-yl-4-pyridin-2-yl-1H-imidazol-2-yl)benzamide] results in increased expression of SMAD7 mRNA (PMID 27188386)
- [NOG protein co-treated with trichostatin A co-treated with dorsomorphin co-treated with 4-(5-benzo(1,3)dioxol-5-yl-4-pyridin-2-yl-1H-imidazol-2-yl)benzamide] results in increased expression of SMARCA2 mRNA (PMID 27188386)
- [NOG protein co-treated with trichostatin A co-treated with dorsomorphin co-treated with 4-(5-benzo(1,3)dioxol-5-yl-4-pyridin-2-yl-1H-imidazol-2-yl)benzamide] results in increased expression of SMG1P5 mRNA (PMID 27188386)
- [NOG protein co-treated with trichostatin A co-treated with dorsomorphin co-treated with 4-(5-benzo(1,3)dioxol-5-yl-4-pyridin-2-yl-1H-imidazol-2-yl)benzamide] results in increased expression of SMIM8 mRNA (PMID 27188386)
- [NOG protein co-treated with trichostatin A co-treated with dorsomorphin co-treated with 4-(5-benzo(1,3)dioxol-5-yl-4-pyridin-2-yl-1H-imidazol-2-yl)benzamide] results in increased expression of SMPDL3A mRNA (PMID 27188386)
- [NOG protein co-treated with trichostatin A co-treated with dorsomorphin co-treated with 4-(5-benzo(1,3)dioxol-5-yl-4-pyridin-2-yl-1H-imidazol-2-yl)benzamide] results in increased expression of SMYD2 mRNA (PMID 27188386)
- [NOG protein co-treated with trichostatin A co-treated with dorsomorphin co-treated with 4-(5-benzo(1,3)dioxol-5-yl-4-pyridin-2-yl-1H-imidazol-2-yl)benzamide] results in increased expression of SNAI2 mRNA (PMID 27188386)
- [NOG protein co-treated with trichostatin A co-treated with dorsomorphin co-treated with 4-(5-benzo(1,3)dioxol-5-yl-4-pyridin-2-yl-1H-imidazol-2-yl)benzamide] results in increased expression of SNAP25 mRNA (PMID 27188386)
- [NOG protein co-treated with trichostatin A co-treated with dorsomorphin co-treated with 4-(5-benzo(1,3)dioxol-5-yl-4-pyridin-2-yl-1H-imidazol-2-yl)benzamide] results in increased expression of SNHG4 mRNA (PMID 27188386)
- [NOG protein co-treated with trichostatin A co-treated with dorsomorphin co-treated with 4-(5-benzo(1,3)dioxol-5-yl-4-pyridin-2-yl-1H-imidazol-2-yl)benzamide] results in increased expression of SNHG8 mRNA (PMID 27188386)
- [NOG protein co-treated with trichostatin A co-treated with dorsomorphin co-treated with 4-(5-benzo(1,3)dioxol-5-yl-4-pyridin-2-yl-1H-imidazol-2-yl)benzamide] results in increased expression of SNORA21 mRNA (PMID 27188386)
- [NOG protein co-treated with trichostatin A co-treated with dorsomorphin co-treated with 4-(5-benzo(1,3)dioxol-5-yl-4-pyridin-2-yl-1H-imidazol-2-yl)benzamide] results in increased expression of SNRPA1 mRNA (PMID 27188386)
- [NOG protein co-treated with trichostatin A co-treated with dorsomorphin co-treated with 4-(5-benzo(1,3)dioxol-5-yl-4-pyridin-2-yl-1H-imidazol-2-yl)benzamide] results in increased expression of SNRPN mRNA (PMID 27188386)
- [NOG protein co-treated with trichostatin A co-treated with dorsomorphin co-treated with 4-(5-benzo(1,3)dioxol-5-yl-4-pyridin-2-yl-1H-imidazol-2-yl)benzamide] results in increased expression of SNX18 mRNA (PMID 27188386)
- [NOG protein co-treated with trichostatin A co-treated with dorsomorphin co-treated with 4-(5-benzo(1,3)dioxol-5-yl-4-pyridin-2-yl-1H-imidazol-2-yl)benzamide] results in increased expression of SNX24 mRNA (PMID 27188386)
- [NOG protein co-treated with trichostatin A co-treated with dorsomorphin co-treated with 4-(5-benzo(1,3)dioxol-5-yl-4-pyridin-2-yl-1H-imidazol-2-yl)benzamide] results in increased expression of SORCS1 mRNA (PMID 27188386)
- [NOG protein co-treated with trichostatin A co-treated with dorsomorphin co-treated with 4-(5-benzo(1,3)dioxol-5-yl-4-pyridin-2-yl-1H-imidazol-2-yl)benzamide] results in increased expression of SOX10 mRNA (PMID 27188386)
- [NOG protein co-treated with trichostatin A co-treated with dorsomorphin co-treated with 4-(5-benzo(1,3)dioxol-5-yl-4-pyridin-2-yl-1H-imidazol-2-yl)benzamide] results in increased expression of SOX8 mRNA (PMID 27188386)
- [NOG protein co-treated with trichostatin A co-treated with dorsomorphin co-treated with 4-(5-benzo(1,3)dioxol-5-yl-4-pyridin-2-yl-1H-imidazol-2-yl)benzamide] results in increased expression of SOX9 mRNA (PMID 27188386)
- [NOG protein co-treated with trichostatin A co-treated with dorsomorphin co-treated with 4-(5-benzo(1,3)dioxol-5-yl-4-pyridin-2-yl-1H-imidazol-2-yl)benzamide] results in increased expression of SP140L mRNA (PMID 27188386)
- [NOG protein co-treated with trichostatin A co-treated with dorsomorphin co-treated with 4-(5-benzo(1,3)dioxol-5-yl-4-pyridin-2-yl-1H-imidazol-2-yl)benzamide] results in increased expression of SP3 mRNA (PMID 27188386)
- [NOG protein co-treated with trichostatin A co-treated with dorsomorphin co-treated with 4-(5-benzo(1,3)dioxol-5-yl-4-pyridin-2-yl-1H-imidazol-2-yl)benzamide] results in increased expression of SP5 mRNA (PMID 27188386)
- [NOG protein co-treated with trichostatin A co-treated with dorsomorphin co-treated with 4-(5-benzo(1,3)dioxol-5-yl-4-pyridin-2-yl-1H-imidazol-2-yl)benzamide] results in increased expression of SPHK1 mRNA (PMID 27188386)
- [NOG protein co-treated with trichostatin A co-treated with dorsomorphin co-treated with 4-(5-benzo(1,3)dioxol-5-yl-4-pyridin-2-yl-1H-imidazol-2-yl)benzamide] results in increased expression of SPIN4 mRNA (PMID 27188386)
- [NOG protein co-treated with trichostatin A co-treated with dorsomorphin co-treated with 4-(5-benzo(1,3)dioxol-5-yl-4-pyridin-2-yl-1H-imidazol-2-yl)benzamide] results in increased expression of SPP1 mRNA (PMID 27188386)
- [NOG protein co-treated with trichostatin A co-treated with dorsomorphin co-treated with 4-(5-benzo(1,3)dioxol-5-yl-4-pyridin-2-yl-1H-imidazol-2-yl)benzamide] results in increased expression of SPSB4 mRNA (PMID 27188386)
- [NOG protein co-treated with trichostatin A co-treated with dorsomorphin co-treated with 4-(5-benzo(1,3)dioxol-5-yl-4-pyridin-2-yl-1H-imidazol-2-yl)benzamide] results in increased expression of SRGAP1 mRNA (PMID 27188386)
- [NOG protein co-treated with trichostatin A co-treated with dorsomorphin co-treated with 4-(5-benzo(1,3)dioxol-5-yl-4-pyridin-2-yl-1H-imidazol-2-yl)benzamide] results in increased expression of SRPX mRNA (PMID 27188386)
- [NOG protein co-treated with trichostatin A co-treated with dorsomorphin co-treated with 4-(5-benzo(1,3)dioxol-5-yl-4-pyridin-2-yl-1H-imidazol-2-yl)benzamide] results in increased expression of SRRM4 mRNA (PMID 27188386)
- [NOG protein co-treated with trichostatin A co-treated with dorsomorphin co-treated with 4-(5-benzo(1,3)dioxol-5-yl-4-pyridin-2-yl-1H-imidazol-2-yl)benzamide] results in increased expression of SSUH2 mRNA (PMID 27188386)
- [NOG protein co-treated with trichostatin A co-treated with dorsomorphin co-treated with 4-(5-benzo(1,3)dioxol-5-yl-4-pyridin-2-yl-1H-imidazol-2-yl)benzamide] results in increased expression of ST14 mRNA (PMID 27188386)
- [NOG protein co-treated with trichostatin A co-treated with dorsomorphin co-treated with 4-(5-benzo(1,3)dioxol-5-yl-4-pyridin-2-yl-1H-imidazol-2-yl)benzamide] results in increased expression of ST3GAL6 mRNA (PMID 27188386)
- [NOG protein co-treated with trichostatin A co-treated with dorsomorphin co-treated with 4-(5-benzo(1,3)dioxol-5-yl-4-pyridin-2-yl-1H-imidazol-2-yl)benzamide] results in increased expression of STAT6 mRNA (PMID 27188386)
- [NOG protein co-treated with trichostatin A co-treated with dorsomorphin co-treated with 4-(5-benzo(1,3)dioxol-5-yl-4-pyridin-2-yl-1H-imidazol-2-yl)benzamide] results in increased expression of STAU2 mRNA (PMID 27188386)
- [NOG protein co-treated with trichostatin A co-treated with dorsomorphin co-treated with 4-(5-benzo(1,3)dioxol-5-yl-4-pyridin-2-yl-1H-imidazol-2-yl)benzamide] results in increased expression of STC1 mRNA (PMID 27188386)
- [NOG protein co-treated with trichostatin A co-treated with dorsomorphin co-treated with 4-(5-benzo(1,3)dioxol-5-yl-4-pyridin-2-yl-1H-imidazol-2-yl)benzamide] results in increased expression of STEAP1 mRNA (PMID 27188386)
- [NOG protein co-treated with trichostatin A co-treated with dorsomorphin co-treated with 4-(5-benzo(1,3)dioxol-5-yl-4-pyridin-2-yl-1H-imidazol-2-yl)benzamide] results in increased expression of STMN2 mRNA (PMID 27188386)
- [NOG protein co-treated with trichostatin A co-treated with dorsomorphin co-treated with 4-(5-benzo(1,3)dioxol-5-yl-4-pyridin-2-yl-1H-imidazol-2-yl)benzamide] results in increased expression of STRA6 mRNA (PMID 27188386)
- [NOG protein co-treated with trichostatin A co-treated with dorsomorphin co-treated with 4-(5-benzo(1,3)dioxol-5-yl-4-pyridin-2-yl-1H-imidazol-2-yl)benzamide] results in increased expression of STT3B mRNA (PMID 27188386)
- [NOG protein co-treated with trichostatin A co-treated with dorsomorphin co-treated with 4-(5-benzo(1,3)dioxol-5-yl-4-pyridin-2-yl-1H-imidazol-2-yl)benzamide] results in increased expression of STXBP5 mRNA (PMID 27188386)
- [NOG protein co-treated with trichostatin A co-treated with dorsomorphin co-treated with 4-(5-benzo(1,3)dioxol-5-yl-4-pyridin-2-yl-1H-imidazol-2-yl)benzamide] results in increased expression of SULT1C2 mRNA (PMID 27188386)
- [NOG protein co-treated with trichostatin A co-treated with dorsomorphin co-treated with 4-(5-benzo(1,3)dioxol-5-yl-4-pyridin-2-yl-1H-imidazol-2-yl)benzamide] results in increased expression of SV2C mRNA (PMID 27188386)
- [NOG protein co-treated with trichostatin A co-treated with dorsomorphin co-treated with 4-(5-benzo(1,3)dioxol-5-yl-4-pyridin-2-yl-1H-imidazol-2-yl)benzamide] results in increased expression of SYBU mRNA (PMID 27188386)
- [NOG protein co-treated with trichostatin A co-treated with dorsomorphin co-treated with 4-(5-benzo(1,3)dioxol-5-yl-4-pyridin-2-yl-1H-imidazol-2-yl)benzamide] results in increased expression of SYNCRIP mRNA (PMID 27188386)
- [NOG protein co-treated with trichostatin A co-treated with dorsomorphin co-treated with 4-(5-benzo(1,3)dioxol-5-yl-4-pyridin-2-yl-1H-imidazol-2-yl)benzamide] results in increased expression of SYNE1 mRNA (PMID 27188386)
- [NOG protein co-treated with trichostatin A co-treated with dorsomorphin co-treated with 4-(5-benzo(1,3)dioxol-5-yl-4-pyridin-2-yl-1H-imidazol-2-yl)benzamide] results in increased expression of SYTL4 mRNA (PMID 27188386)
- [NOG protein co-treated with trichostatin A co-treated with dorsomorphin co-treated with 4-(5-benzo(1,3)dioxol-5-yl-4-pyridin-2-yl-1H-imidazol-2-yl)benzamide] results in increased expression of TAC1 mRNA (PMID 27188386)
- [NOG protein co-treated with trichostatin A co-treated with dorsomorphin co-treated with 4-(5-benzo(1,3)dioxol-5-yl-4-pyridin-2-yl-1H-imidazol-2-yl)benzamide] results in increased expression of TACC1 mRNA (PMID 27188386)
- [NOG protein co-treated with trichostatin A co-treated with dorsomorphin co-treated with 4-(5-benzo(1,3)dioxol-5-yl-4-pyridin-2-yl-1H-imidazol-2-yl)benzamide] results in increased expression of TACSTD2 mRNA (PMID 27188386)
- [NOG protein co-treated with trichostatin A co-treated with dorsomorphin co-treated with 4-(5-benzo(1,3)dioxol-5-yl-4-pyridin-2-yl-1H-imidazol-2-yl)benzamide] results in increased expression of TAF1D mRNA (PMID 27188386)
- [NOG protein co-treated with trichostatin A co-treated with dorsomorphin co-treated with 4-(5-benzo(1,3)dioxol-5-yl-4-pyridin-2-yl-1H-imidazol-2-yl)benzamide] results in increased expression of TAGLN2 mRNA (PMID 27188386)
- [NOG protein co-treated with trichostatin A co-treated with dorsomorphin co-treated with 4-(5-benzo(1,3)dioxol-5-yl-4-pyridin-2-yl-1H-imidazol-2-yl)benzamide] results in increased expression of TAGLN mRNA (PMID 27188386)
- [NOG protein co-treated with trichostatin A co-treated with dorsomorphin co-treated with 4-(5-benzo(1,3)dioxol-5-yl-4-pyridin-2-yl-1H-imidazol-2-yl)benzamide] results in increased expression of TANC2 mRNA (PMID 27188386)
- [NOG protein co-treated with trichostatin A co-treated with dorsomorphin co-treated with 4-(5-benzo(1,3)dioxol-5-yl-4-pyridin-2-yl-1H-imidazol-2-yl)benzamide] results in increased expression of TARS1 mRNA (PMID 27188386)
- [NOG protein co-treated with trichostatin A co-treated with dorsomorphin co-treated with 4-(5-benzo(1,3)dioxol-5-yl-4-pyridin-2-yl-1H-imidazol-2-yl)benzamide] results in increased expression of TASOR2 mRNA (PMID 27188386)
- [NOG protein co-treated with trichostatin A co-treated with dorsomorphin co-treated with 4-(5-benzo(1,3)dioxol-5-yl-4-pyridin-2-yl-1H-imidazol-2-yl)benzamide] results in increased expression of TAX1BP3 mRNA (PMID 27188386)
- [NOG protein co-treated with trichostatin A co-treated with dorsomorphin co-treated with 4-(5-benzo(1,3)dioxol-5-yl-4-pyridin-2-yl-1H-imidazol-2-yl)benzamide] results in increased expression of TBX2 mRNA (PMID 27188386)
- [NOG protein co-treated with trichostatin A co-treated with dorsomorphin co-treated with 4-(5-benzo(1,3)dioxol-5-yl-4-pyridin-2-yl-1H-imidazol-2-yl)benzamide] results in increased expression of TCAF1 mRNA (PMID 27188386)
- [NOG protein co-treated with trichostatin A co-treated with dorsomorphin co-treated with 4-(5-benzo(1,3)dioxol-5-yl-4-pyridin-2-yl-1H-imidazol-2-yl)benzamide] results in increased expression of TCERG1L mRNA (PMID 27188386)
- [NOG protein co-treated with trichostatin A co-treated with dorsomorphin co-treated with 4-(5-benzo(1,3)dioxol-5-yl-4-pyridin-2-yl-1H-imidazol-2-yl)benzamide] results in increased expression of TDRP mRNA (PMID 27188386)
- [NOG protein co-treated with trichostatin A co-treated with dorsomorphin co-treated with 4-(5-benzo(1,3)dioxol-5-yl-4-pyridin-2-yl-1H-imidazol-2-yl)benzamide] results in increased expression of TENM2 mRNA (PMID 27188386)
- [NOG protein co-treated with trichostatin A co-treated with dorsomorphin co-treated with 4-(5-benzo(1,3)dioxol-5-yl-4-pyridin-2-yl-1H-imidazol-2-yl)benzamide] results in increased expression of TENM4 mRNA (PMID 27188386)
- [NOG protein co-treated with trichostatin A co-treated with dorsomorphin co-treated with 4-(5-benzo(1,3)dioxol-5-yl-4-pyridin-2-yl-1H-imidazol-2-yl)benzamide] results in increased expression of TENT2 mRNA (PMID 27188386)
- [NOG protein co-treated with trichostatin A co-treated with dorsomorphin co-treated with 4-(5-benzo(1,3)dioxol-5-yl-4-pyridin-2-yl-1H-imidazol-2-yl)benzamide] results in increased expression of TENT5B mRNA (PMID 27188386)
- [NOG protein co-treated with trichostatin A co-treated with dorsomorphin co-treated with 4-(5-benzo(1,3)dioxol-5-yl-4-pyridin-2-yl-1H-imidazol-2-yl)benzamide] results in increased expression of TENT5C mRNA (PMID 27188386)
- [NOG protein co-treated with trichostatin A co-treated with dorsomorphin co-treated with 4-(5-benzo(1,3)dioxol-5-yl-4-pyridin-2-yl-1H-imidazol-2-yl)benzamide] results in increased expression of TES mRNA (PMID 27188386)
- [NOG protein co-treated with trichostatin A co-treated with dorsomorphin co-treated with 4-(5-benzo(1,3)dioxol-5-yl-4-pyridin-2-yl-1H-imidazol-2-yl)benzamide] results in increased expression of TFAP2A mRNA (PMID 27188386)
- [NOG protein co-treated with trichostatin A co-treated with dorsomorphin co-treated with 4-(5-benzo(1,3)dioxol-5-yl-4-pyridin-2-yl-1H-imidazol-2-yl)benzamide] results in increased expression of TFAP2B mRNA (PMID 27188386)
- [NOG protein co-treated with trichostatin A co-treated with dorsomorphin co-treated with 4-(5-benzo(1,3)dioxol-5-yl-4-pyridin-2-yl-1H-imidazol-2-yl)benzamide] results in increased expression of TFAP2C mRNA (PMID 27188386)
- [NOG protein co-treated with trichostatin A co-treated with dorsomorphin co-treated with 4-(5-benzo(1,3)dioxol-5-yl-4-pyridin-2-yl-1H-imidazol-2-yl)benzamide] results in increased expression of TFPI mRNA (PMID 27188386)
- [NOG protein co-treated with trichostatin A co-treated with dorsomorphin co-treated with 4-(5-benzo(1,3)dioxol-5-yl-4-pyridin-2-yl-1H-imidazol-2-yl)benzamide] results in increased expression of THBS1 mRNA (PMID 27188386)
- [NOG protein co-treated with trichostatin A co-treated with dorsomorphin co-treated with 4-(5-benzo(1,3)dioxol-5-yl-4-pyridin-2-yl-1H-imidazol-2-yl)benzamide] results in increased expression of THRB mRNA (PMID 27188386)
- [NOG protein co-treated with trichostatin A co-treated with dorsomorphin co-treated with 4-(5-benzo(1,3)dioxol-5-yl-4-pyridin-2-yl-1H-imidazol-2-yl)benzamide] results in increased expression of TIFA mRNA (PMID 27188386)
